Nfix (nuclear factor I/X)
Mus musculus, TRRUST v2

Content: regulatory links found by sentence-based text mining and checked by hand

Activated targets (1):
- Ckm (creatine kinase, muscle): PMID 20178747

Targets, direction not stated (1):
- Fam89b (family with sequence similarity 89, member B): PMID 9056636
